Trans-cinnamate biosynthesis in Medicago sativa (Alfalfa)

Class: Phenylpropanoid metabolism

Sub-pathway: trans-cinnamate from L-phenylalanine
Step 1 of 1: Phenylalanine ammonia-lyase, UniProt P27990, EC 4.3.1.24
  L-phenylalanine = (E)-cinnamate + NH4(+) [RHEA:21384]
  Location: Cytoplasm
  Function: This is a key enzyme of plant metabolism catalyzing the first reaction in the biosynthesis from L-phenylalanine of a wide variety of natural products based on the phenylpropane skeleton.
  Evidence for the pathway: curator inference
